(R)-pantothenate biosynthesis in Shewanella sp. (strain W3-18-1)

Class: Cofactor biosynthesis

Sub-pathway: (R)-pantoate from 3-methyl-2-oxobutanoate
Step 1 of 2: 3-methyl-2-oxobutanoate hydroxymethyltransferase, gene panB (Sputw3181_0811), UniProt A1RG67, EC 2.1.2.11
  (6R)-5,10-methylene-5,6,7,8-tetrahydrofolate + 3-methyl-2-oxobutanoate + H2O = 2-dehydropantoate + (6S)-5,6,7,8-tetrahydrofolate [RHEA:11824]
  Cofactors: Mg(2+)
  Location: Cytoplasm
  Function: Catalyzes the reversible reaction in which hydroxymethyl group from 5,10-methylenetetrahydrofolate is transferred onto alpha-ketoisovalerate to form ketopantoate.
  Evidence for the pathway: by sequence model

Sub-pathway: (R)-pantothenate from (R)-pantoate and beta-alanine
Step 1 of 1: Pantothenate synthetase, gene panC (Sputw3181_0810), UniProt A1RG66, EC 6.3.2.1
  (R)-pantoate + beta-alanine + ATP = (R)-pantothenate + AMP + diphosphate + H(+) [RHEA:10912]
  Location: Cytoplasm
  Function: Catalyzes the condensation of pantoate with beta-alanine in an ATP-dependent reaction via a pantoyl-adenylate intermediate.
  Evidence for the pathway: by sequence model
